dTDP-4-dehydro-6-deoxyglucose reductase
Rhea reaction RHEA:36579

Enzyme classification: EC 1.1.1.266, dTDP-4-dehydro-6-deoxyglucose reductase
Equation: dTDP-alpha-D-fucose + NAD(+) = dTDP-4-dehydro-6-deoxy-alpha-D-glucose + NADH + H(+)
Left side:
- dTDP-alpha-D-fucose [dTDP-α-D-fucose(2−)]: CHEBI:73933; formula C16H24N2O15P2, charge -2; SMILES Cc1cn([C@H]2C[C@H](O)[C@@H](COP(=O)([O-])OP(=O)([O-])O[C@H]3O[C@H](C)[C@H](O)[C@H](O)[C@H]3O)O2)c(=O)[nH]c1=O
- NAD(+) [NAD(1−)]: CHEBI:57540; formula C21H26N7O14P2, charge -1; SMILES NC(=O)c1ccc[n+]([C@@H]2O[C@H](COP(=O)([O-])OP(=O)([O-])OC[C@H]3O[C@@H](n4cnc5c(N)ncnc54)[C@H](O)[C@@H]3O)[C@@H](O)[C@H]2O)c1
Right side:
- dTDP-4-dehydro-6-deoxy-alpha-D-glucose [dTDP-4-dehydro-6-deoxy-α-D-glucose(2−)]: CHEBI:57649; formula C16H22N2O15P2, charge -2; SMILES Cc1cn([C@H]2C[C@H](O)[C@@H](COP(=O)([O-])OP(=O)([O-])O[C@H]3O[C@H](C)C(=O)[C@H](O)[C@H]3O)O2)c(=O)[nH]c1=O
- NADH [NADH(2−)]: CHEBI:57945; formula C21H27N7O14P2, charge -2; SMILES NC(=O)C1=CN([C@@H]2O[C@H](COP(=O)([O-])OP(=O)([O-])OC[C@H]3O[C@@H](n4cnc5c(N)ncnc54)[C@H](O)[C@@H]3O)[C@@H](O)[C@H]2O)C=CC1
- H(+) [hydron]: CHEBI:15378; formula H, charge 1; SMILES [H+]
Reaction SMILES (left to right): CC1=CN([C@H]2C[C@H](O)[C@@H](COP(=O)([O-])OP(=O)([O-])O[C@H]3O[C@H](C)[C@H](O)[C@H](O)[C@H]3O)O2)C(=O)NC1=O.NC(=O)C1=CC=C[N+]([C@@H]2O[C@H](COP(=O)([O-])OP(=O)([O-])OC[C@H]3O[C@@H](N4C=NC5=C4N=CN=C5N)[C@H](O)[C@@H]3O)[C@@H](O)[C@H]2O)=C1>>CC1=CN([C@H]2C[C@H](O)[C@@H](COP(=O)([O-])OP(=O)([O-])O[C@H]3O[C@H](C)C(=O)[C@H](O)[C@H]3O)O2)C(=O)NC1=O.NC(=O)C1=CN([C@@H]2O[C@H](COP(=O)([O-])OP(=O)([O-])OC[C@H]3O[C@@H](N4C=NC5=C4N=CN=C5N)[C@H](O)[C@@H]3O)[C@@H](O)[C@H]2O)C=CC1.[H+]
Status: approved, chemically balanced.
Cross-references: MetaCyc RXN-14532; KEGG R05687

Enzymes curated in Swiss-Prot (1 proteins, 1 organisms):
- Escherichia coli: fcf1, dTDP-4-dehydro-6-deoxyglucose reductase (Q6E7F2; experimental; PMID:19019146)

Literature: PMID:17202151, PMID:19019146, PMID:10358040
